Chondroitin
KEGG glycan G11334
Also called: (GalNAc)1 (GlcA)1 (*)2

## Properties
Composition: (GalNAc)1 (GlcA)1 (*)2

## Classification
Compounds with biological roles > Carbohydrates > Polysaccharides > Heteropolysaccharides

## Comment
Same as: C00401

## Cross-references
GlyTouCan: G43702JT
JCGGDB: JCGG-STR018696
